MAPK signaling pathway
Organism: Danio rerio. WikiPathways WP1337.
This pathway was inferred from Homo sapiens pathway WP382 (r95114)] with a 92.0% conversion rate.
Classified as: mitogen activated protein kinase signaling pathway

The mitogen-activated protein kinase (MAPK) cascade is a highly conserved module that is involved in various cellular functions, including cell proliferation, differentiation and migration. Mammals express at least four distinctly regulated groups of MAPKs, extracellular signal-related kinases (ERK)-1/2, Jun amino-terminal kinases (JNK1/2/3), p38 proteins (p38alpha/beta/gamma/delta) and ERK5, that are activated by specific MAPKKs: MEK1/2 for ERK1/2, MKK3/6 for the p38, MKK4/7 (JNKK1/2) for the JNKs, and MEK5 for ERK5. Each MAPKK, however, can be activated by more than one MAPKKK, increasing the complexity and diversity of MAPK signalling. Presumably each MAPKKK confers responsiveness to distinct stimuli. For example, activation of ERK1/2 by growth factors depends on the MAPKKK c-Raf, but other MAPKKKs may activate ERK1/2 in response to pro-inflammatory stimuli.

Source: KEGG http://www.genome.jp/dbget-bin/www_bget?pathway:map04010

How the pathway is wired (the order is not curated; it follows the arrows of the diagram):
1. Heteromeric G-protein leads to IP3 (dashed line)
2. IP3 leads to [Phosphatidylinositol signaling system] (dashed line)
3. IP3 leads to Ca²⁺
4. Ca²⁺ leads to (rasgrp4, RASGRP1, rasgrf2a, rasgrp2, rasgrp3, RASGRF1)
5. Ca²⁺ leads to (PPP3CB, ppp3cca, PPP3R2, PPP3CA, ppp3r1a) (dashed line)
6. (rasgrp4, RASGRP1, rasgrf2a, rasgrp2, rasgrp3, RASGRF1) leads to (rras {P}, hrasa {P}, rras2 {P}, MRAS (mrasa) {P}, nras {P}, KRAS {P})
7. (rras {P}, hrasa {P}, rras2 {P}, MRAS (mrasa) {P}, nras {P}, KRAS {P}) leads to mos:braf:raf1a {P} complex
8. mos:braf:raf1a {P} complex leads to (map2k1 {P at Ser222, P at Ser218}, map2k2a {P at Ser226, P at Ser222})
9. (map2k1 {P at Ser222, P at Ser218}, map2k2a {P at Ser226, P at Ser222}) leads to (mapk1 {P at Thr185, P at Tyr187}, mapk3 {P at Thr202, P at Tyr204})
10. (mapk1 {P at Thr185, P at Tyr187}, mapk3 {P at Thr202, P at Tyr204}) leads to maptb {P}
11. (mapk1 {P at Thr185, P at Tyr187}, mapk3 {P at Thr202, P at Tyr204}) leads to (pla2g4f.1 {P}, CABZ01068093.1 (pla2g4c) {P}, pla2g4aa {P}, PLA2G4F {P})
12. (mapk1 {P at Thr185, P at Tyr187}, mapk3 {P at Thr202, P at Tyr204}) leads to (RPS6KA3 {P}, mknk1 {P}, mknk2b {P})
13. (mapk1 {P at Thr185, P at Tyr187}, mapk3 {P at Thr202, P at Tyr204}) leads to elk4 {P}
14. elk4 {P} -- srfa
15. srfa -> fosab (transcription/translation)
16. fosab -> Proliferation, differentiation (transcription/translation)
17. (PPP3CB, ppp3cca, PPP3R2, PPP3CA, ppp3r1a) leads to nfatc1 {P}
18. cAMP leads to 2xprkacab:prkacba complex
19. cAMP leads to rapgef2 (rapgef2b)
20. rapgef2 (rapgef2b) leads to (rras {P}, hrasa {P}, rras2 {P}, MRAS (mrasa) {P}, nras {P}, KRAS {P})
21. Ca²⁺ leads to Ca²⁺ (catalysed by Calcium channels)
22. DAG leads to (prkcdb, prkcg, PRKCA (prkcab))
23. (prkcdb, prkcg, PRKCA (prkcab)) leads to mos:braf:raf1a {P} complex
24. (prkcdb, prkcg, PRKCA (prkcab)) leads to (rras {P}, hrasa {P}, rras2 {P}, MRAS (mrasa) {P}, nras {P}, KRAS {P})
25. prkacab leads to (rap1aa {P}, rap1b {P at Ser179})
26. (rap1aa {P}, rap1b {P at Ser179}) leads to braf
27. bdnf binds (ntrk1, ntrk2b)
28. (ntrk1, ntrk2b) -- grb2a
29. grb2a leads to (rras {P}, hrasa {P}, rras2 {P}, MRAS (mrasa) {P}, nras {P}, KRAS {P}) (catalysed by (sos2, sos1))
30. mknk1 {P} leads to atf4a {P}
31. egf binds egfra
32. egfra -- grb2a
33. elk1 {P at Ser389, P at Ser383, P at Ser324} -- srfa
34. Fibroblast growth factors binds (fgfr1b, fgfr2, fgfr3, fgfr4)
35. (fgfr1b, fgfr2, fgfr3, fgfr4) -- grb2a
36. PTP (PTPN7, CABZ01062511.1 (ptprr), ptpn5, dusp3a) inhibits JNK (mapk9 {P}, mapk10 {P}, mapk8a {P})
37. PTP (PTPN7, CABZ01062511.1 (ptprr), ptpn5, dusp3a) inhibits p38 (mapk14a {P}, mapk12b {P}, mapk13 {P}, mapk11 {P})
38. JNK (mapk9 {P}, mapk10 {P}, mapk8a {P}) inhibits nfatc1 {P}
39. JNK (mapk9 {P}, mapk10 {P}, mapk8a {P}) leads to jun {P at Ser73, P at Ser63}:jund {P} complex
40. JNK (mapk9 {P}, mapk10 {P}, mapk8a {P}) leads to (atf2 {P}, elk1 {P}, tp53 {P})
41. jun {P at Ser73, P at Ser63}:jund {P} complex -> Proliferation, differentiation, inflammation ([Apoptosis]) (transcription/translation)
42. p38 (mapk14a {P}, mapk12b {P}, mapk13 {P}, mapk11 {P}) leads to (atf2 {P}, elk1 {P}, tp53 {P})
43. p38 (mapk14a {P}, mapk12b {P}, mapk13 {P}, mapk11 {P}) leads to (mef2ca {P}, max {P}, elk4 {P}, ddit3 {P})
44. p38 (mapk14a {P}, mapk12b {P}, mapk13 {P}, mapk11 {P}) leads to rps6ka5 {P}
45. (mef2ca {P}, max {P}, elk4 {P}, ddit3 {P}) -> Proliferation, differentiation, inflammation ([Apoptosis]) (transcription/translation)
46. CABZ01062511.1 (ptprr) inhibits (mapk1 {P at Thr185, P at Tyr187}, mapk3 {P at Thr202, P at Tyr204})
47. (nf1a, rasa1b) inhibits (rras {P}, hrasa {P}, rras2 {P}, MRAS (mrasa) {P}, nras {P}, KRAS {P})
48. (pdgfba, pdgfab) binds PDGFRB
49. PDGFRB -- grb2a
50. MKP (dusp1, dusp10, dusp4, dusp8b, dusp7, DUSP9, dusp2, dusp16, dusp6) inhibits (mapk1 {P at Thr185, P at Tyr187}, mapk3 {P at Thr202, P at Tyr204})
51. MKP (dusp1, dusp10, dusp4, dusp8b, dusp7, DUSP9, dusp2, dusp16, dusp6) inhibits mapk13 {P}
52. (gna12a, GNG12 (gng12b)) leads to RASA2
53. RASA2 inhibits (rras {P}, hrasa {P}, rras2 {P}, MRAS (mrasa) {P}, nras {P}, KRAS {P})
54. map3k8 leads to (map2k1 {P at Ser222, P at Ser218}, map2k2a {P at Ser226, P at Ser222})
55. lrrk2 stimulates map2k4a {P} (PMID 22539006)
56. map2k4a {P} leads to JNK (mapk9 {P}, mapk10 {P}, mapk8a {P})
57. map4k3b leads to map3k1 {P}
58. map3k1 {P} leads to map2k4a {P}
59. MAP4K4 leads to map3k1 {P}
60. MAP4K1 leads to MAP3K11 (LOC101886393) {P}
61. MAP3K11 (LOC101886393) {P} leads to map2k7 {P}
62. map2k7 {P} leads to JNK (mapk9 {P}, mapk10 {P}, mapk8a {P})
63. (rac2, rac1b, cdc42l2, rac3b) leads to map3k1 {P}
64. (rac2, rac1b, cdc42l2, rac3b) leads to (pak2a, PAK1)
65. PAK1 leads to map3k2 {P}
66. (hspa8, hsc70) inhibits JNK (mapk9 {P}, mapk10 {P}, mapk8a {P})
67. tp53 {P} leads to [p53 signaling pathway]
68. (akt3b, akt2, akt1) inhibits map2k4a {P}
69. (akt3b, akt2, akt1) inhibits map3k5 {P}
70. map3k5 {P} leads to (MAP2K3 {P}, map2k6 {P})
71. (MAP2K3 {P}, map2k6 {P}) leads to mapk12b {P}
72. ppm1ab inhibits map2k7 {P}
73. ppm1ab inhibits (MAP2K3 {P}, map2k6 {P})
74. tnfb binds tnfrsf1a
75. (IL1A, il1b) binds CABZ01078737.1 (LOC101882195)
76. (CU855885.1 (il1rl1), CABZ01078737.1 (LOC101882195)) leads to casp3b
77. (CU855885.1 (il1rl1), CABZ01078737.1 (LOC101882195)) leads to unm_sa808
78. (CU855885.1 (il1rl1), CABZ01078737.1 (LOC101882195)) leads to tab1 (dashed line)
79. (CU855885.1 (il1rl1), CABZ01078737.1 (LOC101882195)) leads to traf6 (dashed line)
80. casp3b leads to map3k1 {P}
81. casp3b leads to (pak2a, PAK1)
82. casp3b leads to (STK4, stk3)
83. unm_sa808 leads to map3k1 {P}
84. unm_sa808 leads to map4k6
85. unm_sa808 leads to map3k5 {P}
86. tab1 leads to map3k7 {P}
87. map3k7 {P} leads to (ikbkg, ikbkb {P at Ser181, P at Ser177}, map3k14a, chuk {P at Thr23})
88. map3k7 {P} leads to nlk2 {P}
89. (ikbkg, ikbkb {P at Ser181, P at Ser177}, map3k14a, chuk {P at Thr23}) leads to (nfkb1, nfkb2, rela, relb) (dashed line)
90. (nfkb1, nfkb2, rela, relb) leads to Proliferation, inflammation, anti-apoptosis (dashed line)
91. nlk2 {P} leads to [Wnt signaling pathway] (dashed line)
92. traf6 -- tab2
93. traf6 -- ecsit
94. tab2 leads to map3k7 {P}
95. faslg binds fas
96. fas leads to daxx
97. daxx leads to map3k5 {P}
98. (ppp5c, PPP5D1) inhibits map3k5 {P}
99. (tgfb1a, tgfb2, tgfb3) binds (tgfbr1a, tgfbr2b)
100. (tgfbr1a, tgfbr2b) leads to daxx
101. LPS binds CD14
102. CD14 leads to tab1 (dashed line)
103. ppm1bb inhibits map3k7 {P}
104. (mapkapk2a {P}, cdc25b {P}, mapkapk5 {P}, rps6ka5 {P}, rps6ka4 {P}, mapkapk3 {P}) leads to hspb1 {P}
105. (mapkapk2a {P}, cdc25b {P}, mapkapk5 {P}, rps6ka5 {P}, rps6ka4 {P}, mapkapk3 {P}) leads to atf4a {P}
106. DNA damage leads to gadd45aa (dashed line)
107. gadd45aa leads to map3k4 (PMID 17726008)
108. Serum, EGF, reactive oxygen species. or Srk tyrokinase downstream leads to map2k5 (dashed line)
109. map2k5 leads to mapk7 {P}
110. mapk7 {P} leads to nr4a1 {P}
111. nr4a1 {P} -> Proliferation, differentiation (transcription/translation)

Also drawn, without a connecting line: (crk, crkl); (arrb2b, arrb1); stmn1a {P}; fgf8a; fgf4; fgf20a; FGF9; FGF1; fgf21; fgf10a; fgf2; fgf22; fgf11b; fgf3; fgf23; ngfb; fgf12b; fgf18a; fgf13b; fgf5; fgf17; ntf3; fgf14; fgf6a; fgf16; NTF4; lamtor3; fgf7; fgf19; mapk8ip3; MAP3K13; map3k12; zak (map3k20b); MAP3K6 (si:ch211-1i11.3)

Members (227): traf6, mef2ca, srfa, elk4, rap1aa, crk, pdgfba, akt3b, ecsit, map3k13, rasgrp4, map3k7, mapk9, grb2a, mknk1, dusp1, stmn1a, elk1, egfra, ppp3cb, ppp3cca, map4k1, nfatc1, arrb2b, maptb, rap1b, ikbkg, bdnf, daxx, mapk10, tnfb, mos, mapk14a, ikbkb, arrb1, lrrk2, casp3b, flna, prkacab, mapkapk2a, tnfrsf1a, map3k14a, hspb1, map3k20b, gna12a, tgfb1a, map3k1, map3k2, max, dusp10, rasgrf2a, map4k4, pdgfrb, tab1, map3k4, gadd45aa, map2k5, cdc25b, il1rl1, rac2, prkcdb, ppp5c, map2k1, rac1b, LOC101882195, tab2, tgfbr1a, mapk1, ptprr, ptpn5, pla2g4f.1, braf, ntrk1, atf2, map2k4a, fosab, prkcg, myca, sos2, tgfb2, mapk7, dusp4, cacng3a, hspa8, mapk12b, mapk8ip1a, ppm1ab, il1b, unm_sa808, mapk13, taok1b, map2k6, dusp8b, akt2, mapkapk5, rasa2, dusp7, fgfr1b, tgfb3, ppp3ca, egf, ddit3, si:ch211-1i11.3, map3k8, ngfb, crkl, taok2b, mapk3, mapk8a, nr4a1, prkcab, atf4a, ntf4, pdgfab, ntrk2b, faslg, ppm1bb, fgfr2, cdc42l2, fgfr3, lamtor3, fgfr4, jun, sos1, jund, rras, hrasa, rps6ka5, map3k12, tp53, rras2, nfkb1, gng12b, pla2g4c, nf1a, rasgrp2, akt1, rasgrp3, rasa1b, rasgrf1, hsc70, ntf3, rapgef2b, prkacba, stk3, dusp3a, map4k3b, chuk, tgfbr2b, nfkb2, map4k6, rela, map2k7, relb, ppp3r1a, nlk2, dusp2, dusp16, fas, mknk2b, pla2g4aa, nfatc3a, map3k5, LOC101886393, taok3b, dusp6, map2k2a, mapk11, rps6ka4, mapkapk3, rac3b, mapk8ip2, mapk8ip3, flnbl, flnca, mrasa, nras, kras, raf1a, cacng2a, cacng5b, cacng4b, cacna2d3a, cacng8a, cacng7b, cacng6a, cacna1aa, cacna1bb, cacna1c, cfap74, cacna1ea, cacna1fb, cacna1sb, cacna2d1a, cacnb1, cacnb2a, cacnb3b, cacnb4a, cacng1b, cacna1ia, cacna1ha, cacna1g, cacna2d2b, cacna2d4b, fgf4, fgf2, fgf3, fgf5, fgf6a, fgf7, fgf8a, fgf9, fgf10a, fgf11b, fgf12b, fgf13b, fgf14, fgf20a, fgf21, fgf22, fgf23, fgf18a, fgf17, fgf16, fgf19, pak2a, pak1

Compounds: LPS (CHEBI:16412), IP3 (CHEBI:16595), Ca²⁺ (HMDB0000464), cAMP (HMDB0000058), DAG (CHEBI:18035)

Linked pathways: Wnt signaling pathway; Apoptosis; Cell cycle; p53 signaling pathway; Phosphatidylinositol signaling system
Diagram labels: Legend; Activating mutation; Fibroblast growth factors; Classical MAP kinase Pathway; Scaffold; JNK & p38 MAP kinase pathway; ERK5 pathway
References:
- Chen CY et al. (2012) (G2019S) LRRK2 activates MKK4-JNK pathway and causes degeneration of SN dopaminergic neurons in a transgenic mouse model of PD. Cell Death Differ. PMID 22539006
- Chen Z et al. (2001) MAP kinases. Chem Rev. PMID 11749383
- Yang SH et al. (2003) Transcriptional regulation by the MAP kinase signaling cascades. Gene. PMID 14597384
- Takeda K et al. (2002) Neuronal p38 MAPK signalling: an emerging regulator of cell fate and function in the nervous system. Genes Cells. PMID 12390245
- Abell AN et al. (2007) MEKK4 stimulation of p38 and JNK activity is negatively regulated by GSK3beta. J Biol Chem. PMID 17726008
- Zhu X et al. (2002) The role of mitogen-activated protein kinase pathways in Alzheimer's disease. Neurosignals. PMID 12566928
- Harper SJ et al. (2001) Signalling for survival and death in neurones: the role of stress-activated kinases, JNK and p38. Cell Signal. PMID 11369511
- Cho H et al. (2003) Silica induces nuclear factor-kappaB activation through TAK1 and NIK in Rat2 cell line. Toxicol Lett. PMID 12849693
- Huang EJ et al. (2003) Trk receptors: roles in neuronal signal transduction. Annu Rev Biochem. PMID 12676795
- Tanoue T et al. (2002) Docking interactions in the mitogen-activated protein kinase cascades. Pharmacol Ther. PMID 12191611
- Dent P et al. (2003) MAPK pathways in radiation responses. Oncogene. PMID 12947395